Regulon: Glycine regulon
Organism: Sinorhizobium meliloti 1021
Source: RegPrecise 3
Regulator type: RNA regulatory element
Size: 3 genes in 1 operons
Method: comparative genomics reconstruction; positions are relative to the first gene's start codon
Biological process: Glycine metabolism
Effector: Glycine
Regulator family: RF00504
Regulog: Glycine - Rhizobiales

Regulated operons:
Operon gcvT-gcvH-gcvP
  Element: TTCGACCTCGTTGGG... at -231 (score 54.2); CCGGTAGGACTCTGG... at -144 (score 45.7)
  gcvT (SMc02047): Aminomethyltransferase (glycine cleavage system T protein) (EC 2.1.2.10)
  gcvH (SMc02048): Glycine cleavage system H protein
  gcvP (SMc02049): Glycine dehydrogenase [decarboxylating] (glycine cleavage system P1 protein) (EC 1.4.4.2) / Glycine dehydrogenase [decarboxylating] (glycine cleavage system P2 protein) (EC 1.4.4.2)
